Reaction: progesterone,hydrogen-donor:oxygen oxidoreductase (hydroxylating)
KEGG reaction R02212

[Equation]
Progesterone + Reduced acceptor + Oxygen <=> Testosterone acetate + Acceptor + H2O

[Compounds]
  H2O (C00001, H2O)
  Oxygen (C00007, O2)
  Acceptor (C00028)
  Reduced acceptor (C00030)
  Progesterone (C00410, C21H30O2)
  Testosterone acetate (C03027, C21H30O3)

[Substrate-product pairs]
  Progesterone / Testosterone acetate (RC00140)

[Enzymes]
  progesterone monooxygenase (EC 1.14.99.4)

[Cross-references]
  RHEA: 11987
